Relations of Homo sapiens CGGBP1 in Comparative Toxicogenomics Database, through Pathway Commons
This database curates links between chemicals and genes. Its gene-to-gene pairs are inferred by rule, often only because both genes are linked to the same chemical, so the cited papers may not show a direct effect.

CGGBP1 has its state changed by OGA.
CGGBP1 is affected by 2-methylcholine [PMID 21179406]; Arsenic [PMID 32525701]; Resveratrol [PMID 23557933]; aristolochic acid A [PMID 33212167]; cobalt dichloride [PMID 19320972]; copper(II) sulfate [PMID 19549813]; cyclosporin A [PMID 25562108]; enzyme inhibitor [PMID 23301498]; ethanol [PMID 29432896]; ethyl methanesulfonate [PMID 23649840]; formaldehyde [PMID 23649840]; gold molecular entity [PMID 34973136]; ivermectin [PMID 32959892]; methyl methanesulfonate [PMID 23649840]; paracetamol [PMID 21420995]; sunitinib [PMID 31533062]; valproic acid [PMID 23179753, 25979313].